RNF216-IT1 (Homo sapiens): relations recorded in Comparative Toxicogenomics Database

RNF216-IT1 is affected by Aflatoxin B2 alpha [PMID 30157460]; aflatoxin B1 [PMID 30157460]; benzo[a]pyrene [PMID 30157460].